Other normal tissues
Organism: Homo sapiens
Source: UniProt tissue, tissue

Members (4):
1. CSAG1, MAGEB5, MAGEB6, MAGEC3